GAT1 (SGD:S000001873)
Organism: Saccharomyces cerevisiae S288C
Type: Gene Ontology causal activity model

Annotated activities:
- GAT1 has DNA-binding transcription activator activity, RNA polymerase II-specific [mutant phenotype: PMID 9106207]
- GAT1 acts in positive regulation of transcription by RNA polymerase II (happens during cellular response to nitrogen compound) [genetic interaction, mutant phenotype: PMID 7568152]
- GAT1 has sequence-specific DNA binding [genetic interaction: PMID 7568152]
- GAT1 has zinc ion binding [automatically integrated combinatorial: PMID 30358795]
Other statements:
- GAT1 (located in cytoplasm) [direct assay: PMID 10799523]
- GAT1 (located in nucleus) [direct assay: PMID 10799523]